Pathway: FAD biosynthesis
Organism: Methanococcus maripaludis (strain C5 / ATCC BAA-1333)

Class: Cofactor biosynthesis

Sub-pathway: FAD from FMN
Step 1 of 1: FAD synthase, gene ribL (MmarC5_0750), UniProt A4FXX6, EC 2.7.7.2
  FMN + ATP + H(+) = FAD + diphosphate [RHEA:17237]
  Cofactors: a divalent metal cation
  Function: Catalyzes the transfer of the AMP portion of ATP to flavin mononucleotide (FMN) to produce flavin adenine dinucleotide (FAD) coenzyme.
  Evidence for the pathway: by sequence model
